rhto: AGE-RAGE signaling pathway in diabetic complications
Organism: Rhodotorula toruloides
16 reactions and 1 gene.

reaction | equation | compartment | EC | gene rule | PMID
r_3082: PI 4,5-P2 phospholipase C (1-16:0, 2-16:1), cytoplasm | H2O + 1-phosphatidyl-1D-myo-inositol 4,5-bisphosphate (1-16:0, 2-16:1) -> H+ + diglyceride (1-16:0, 2-16:1) + 1D-myo-inositol 1,4,5-trisphosphate | cytoplasm | 3.1.4.11 | RHTO_03876 | -
r_3083: PI 4,5-P2 phospholipase C (1-16:1, 2-16:1), cytoplasm | H2O + 1-phosphatidyl-1D-myo-inositol 4,5-bisphosphate (1-16:1, 2-16:1) -> H+ + 1D-myo-inositol 1,4,5-trisphosphate + diglyceride (1-16:1, 2-16:1) | cytoplasm | 3.1.4.11 | RHTO_03876 | -
r_3084: PI 4,5-P2 phospholipase C (1-18:0, 2-16:1), cytoplasm | H2O + 1-phosphatidyl-1D-myo-inositol 4,5-bisphosphate (1-18:0, 2-16:1) -> H+ + 1D-myo-inositol 1,4,5-trisphosphate + diglyceride (1-18:0, 2-16:1) | cytoplasm | 3.1.4.11 | RHTO_03876 | -
r_3085: PI 4,5-P2 phospholipase C (1-18:1, 2-16:1), cytoplasm | H2O + 1-phosphatidyl-1D-myo-inositol 4,5-bisphosphate (1-18:1, 2-16:1) -> H+ + 1D-myo-inositol 1,4,5-trisphosphate + diglyceride (1-18:1, 2-16:1) | cytoplasm | 3.1.4.11 | RHTO_03876 | -
r_3086: PI 4,5-P2 phospholipase C (1-16:0, 2-18:1), cytoplasm | H2O + 1-phosphatidyl-1D-myo-inositol 4,5-bisphosphate (1-16:0, 2-18:1) -> H+ + 1D-myo-inositol 1,4,5-trisphosphate + diglyceride (1-16:0, 2-18:1) | cytoplasm | 3.1.4.11 | RHTO_03876 | -
r_3087: PI 4,5-P2 phospholipase C (1-16:1, 2-18:1), cytoplasm | H2O + 1-phosphatidyl-1D-myo-inositol 4,5-bisphosphate (1-16:1, 2-18:1) -> H+ + 1D-myo-inositol 1,4,5-trisphosphate + diglyceride (1-16:1, 2-18:1) | cytoplasm | 3.1.4.11 | RHTO_03876 | -
r_3088: PI 4,5-P2 phospholipase C (1-18:0, 2-18:1), cytoplasm | H2O + 1-phosphatidyl-1D-myo-inositol 4,5-bisphosphate (1-18:0, 2-18:1) -> H+ + 1D-myo-inositol 1,4,5-trisphosphate + diglyceride (1-18:0, 2-18:1) | cytoplasm | 3.1.4.11 | RHTO_03876 | -
r_3089: PI 4,5-P2 phospholipase C (1-18:1, 2-18:1), cytoplasm | H2O + 1-phosphatidyl-1D-myo-inositol 4,5-bisphosphate (1-18:1, 2-18:1) -> H+ + 1D-myo-inositol 1,4,5-trisphosphate + diglyceride (1-18:1, 2-18:1) | cytoplasm | 3.1.4.11 | RHTO_03876 | -
r_3090: PI 4,5-P2 phospholipase C (1-16:0, 2-16:1), nucleus | H2O + 1-phosphatidyl-1D-myo-inositol 4,5-bisphosphate (1-16:0, 2-16:1) -> 1D-myo-inositol 1,4,5-trisphosphate + H+ + diglyceride (1-16:0, 2-16:1) | nucleus | 3.1.4.11 | RHTO_03876 | -
r_3091: PI 4,5-P2 phospholipase C (1-16:1, 2-16:1), nucleus | H2O + 1-phosphatidyl-1D-myo-inositol 4,5-bisphosphate (1-16:1, 2-16:1) -> 1D-myo-inositol 1,4,5-trisphosphate + H+ + diglyceride (1-16:1, 2-16:1) | nucleus | 3.1.4.11 | RHTO_03876 | -
r_3092: PI 4,5-P2 phospholipase C (1-18:0, 2-16:1), nucleus | H2O + 1-phosphatidyl-1D-myo-inositol 4,5-bisphosphate (1-18:0, 2-16:1) -> 1D-myo-inositol 1,4,5-trisphosphate + H+ + diglyceride (1-18:0, 2-16:1) | nucleus | 3.1.4.11 | RHTO_03876 | -
r_3093: PI 4,5-P2 phospholipase C (1-18:1, 2-16:1), nucleus | H2O + 1-phosphatidyl-1D-myo-inositol 4,5-bisphosphate (1-18:1, 2-16:1) -> 1D-myo-inositol 1,4,5-trisphosphate + H+ + diglyceride (1-18:1, 2-16:1) | nucleus | 3.1.4.11 | RHTO_03876 | -
r_3094: PI 4,5-P2 phospholipase C (1-16:0, 2-18:1), nucleus | H2O + 1-phosphatidyl-1D-myo-inositol 4,5-bisphosphate (1-16:0, 2-18:1) -> 1D-myo-inositol 1,4,5-trisphosphate + H+ + diglyceride (1-16:0, 2-18:1) | nucleus | 3.1.4.11 | RHTO_03876 | -
r_3095: PI 4,5-P2 phospholipase C (1-16:1, 2-18:1), nucleus | H2O + 1-phosphatidyl-1D-myo-inositol 4,5-bisphosphate (1-16:1, 2-18:1) -> 1D-myo-inositol 1,4,5-trisphosphate + H+ + diglyceride (1-16:1, 2-18:1) | nucleus | 3.1.4.11 | RHTO_03876 | -
r_3096: PI 4,5-P2 phospholipase C (1-18:0, 2-18:1), nucleus | H2O + 1-phosphatidyl-1D-myo-inositol 4,5-bisphosphate (1-18:0, 2-18:1) -> 1D-myo-inositol 1,4,5-trisphosphate + H+ + diglyceride (1-18:0, 2-18:1) | nucleus | 3.1.4.11 | RHTO_03876 | -
r_3097: PI 4,5-P2 phospholipase C (1-18:1, 2-18:1), nucleus | H2O + 1-phosphatidyl-1D-myo-inositol 4,5-bisphosphate (1-18:1, 2-18:1) -> 1D-myo-inositol 1,4,5-trisphosphate + H+ + diglyceride (1-18:1, 2-18:1) | nucleus | 3.1.4.11 | RHTO_03876 | -